Reaction: dTDP-L-oleandrose + Avermectin A1a monosaccharide = Avermectin A1a + dTDP + 3 H(+)
Mass and charge balanced.
Compounds:
- dTDP-L-oleandrose (MNXM1082; chebi:29732), C17H28N2O14P2, charge 0, SMILES CO[C@H]1C[C@@H](OP(=O)(O)OP(=O)(O)OC[C@H]2O[C@@H](N3C=C(C)C(=O)NC3=O)C[C@@H]2O)O[C@@H](C)[C@@H]1O
- Avermectin A1a monosaccharide (MNXM7087; chebi:29524), C42H62O11, charge 0, SMILES CCC(C)[C@H]1O[C@]2(C=C[C@@H]1C)C[C@@H]1C[C@@H](C/C=C(\C)[C@@H](O[C@H]3C[C@H](OC)[C@@H](O)[C@H](C)O3)[C@@H](C)/C=C/C=C3\CO[C@@H]4[C@H](OC)C(C)=C[C@@H](C(=O)O1)[C@]34O)O2
- Avermectin A1a (MNXM1363735; chebi:29522), C49H74O14, charge 0, SMILES CCC(C)[C@H]1O[C@]2(C=C[C@@H]1C)C[C@@H]1C[C@@H](C/C=C(\C)[C@@H](O[C@H]3C[C@H](OC)[C@@H](O[C@H]4C[C@H](OC)[C@@H](O)[C@H](C)O4)[C@H](C)O3)[C@@H](C)/C=C/C=C3\CO[C@@H]4[C@H](OC)C(C)=C[C@@H](C(=O)O1)[C@]34O)O2
- dTDP (MNXM152; chebi:58369), C10H13N2O11P2, charge -3, SMILES CC1=CN([C@H]2C[C@H](O)[C@@H](COP(=O)([O-])OP(=O)([O-])[O-])O2)C(=O)NC1=O
- H(+) (MNXM1; mnx:PROTON), H, charge 1, SMILES [H+]

The same reaction in each source database:
- KEGG: Avermectin A1a monosaccharide + dTDP-L-oleandrose <=> Avermectin A1a + dTDP
- ModelSEED: dTDP-L-oleandrose + Avermectin A1a monosaccharide = dTDP + Avermectin A1a

Names: R06491
EC numbers: 2.4.1.-
Source identifiers: KEGG R06491, ModelSEED rxn04352
MetaNetX MNXR110296
